Pathway figure: TRAIL signaling pathway and regulatory proteins
Paper: Regulating TRAIL Receptor-Induced Cell Death at the Membrane: A Deadly Discussion. Sarah Shirley, et al. Recent Pat Anticancer Drug Discov. 2011 Sep;6(3):311-323. PMC3204462, Fig. (1)
Text mining of the figure suggests these Homo sapiens genes: FADD, MOAP1, ARAP1, PRMT5, DAP3, ARC, BID, MCL1, TRAF2, BAX, BAD, XIAP, CASP9

Caption: TRAIL signaling pathway and regulatory proteins. Binding of the TRAIL ligand to TRAIL-R1 or TRAIL-R2 (1) induces the recruitment of FADD and caspase-8 to these receptors, forming the membrane DISC or complex I (2), in which pro-caspase-8 is activated, leading to the release of the active caspase-8 in the cytosol (3) and allowing the engagement of the apoptotic cascade (4). The mitochondrial amplification loop (5) can be required in some cells to induce the activation of the effector caspase-3. A second complex has recently been described (6), which induces activation of survival signaling pathways leading to transcription factors, which can result in cytokine secretion and increase levels of the inhibitory protein c-FLIP. Regulatory processes of the TRAIL pathway can be divided into three groups: receptor level, proximal, and distal regulation. Inhibitory proteins are shown in red.
